Focal adhesion pathway interaction map
Global Gene Expression Analysis Identifies PDEF Transcriptional Networks Regulating Cell Migration during Cancer Progression. David P. Turner, et al. Mol Biol Cell. 2008 Sep;19(9):3745-3757. PMC2526691, F2

Focal adhesion pathway interaction map. Pathway express and literature analysis identified critical interactions within the focal adhesion pathway that were impacted by PDEF expression. Classification of genes is defined in .

Text mining of the figure suggests these Homo sapiens genes: CA1, TAM, BED
